Cellular metabolism for heme synthesis during early and late erythropoiesis
Glutamine via α-ketoglutarate dehydrogenase provides succinyl-CoA for heme synthesis during erythropoiesis. Joseph S. Burch, et al. Blood. 2018 Sep 6;132(10):987-998. PMC6128084, F6

Overview of cellular metabolism for heme synthesis during early and late erythropoiesis. A cartoon of a cell is shown where the plasma membrane is a heavy blue line, and the mitochondrial inner and outer membranes are red with intermembrane space in light pink. Plasma membrane transporters for glucose, glycine, and glutamine are orange; mitochondrial inner membrane transporters for glutamate, glycine, ALA, and pyruvate are green. The heme biosynthetic pathway is abbreviated as a dashed arrow, but is shown in its entirety in supplemental Figure 1. Heme, the end product, exits the mitochondrial matrix following its release from FECH, but the pathway for this is currently undetermined. The TCA cycle is in blue with the enzymes KDH and SCS see text) shown boxed in the figure. The site of inhibition by AOA is illustrated with a bold red X. Multiple glutamine transaminases exist within the cell, and all are inhibited by AOA. (A) Cellular metabolism for late erythropoiesis when large quantities of heme are necessary for hemoglobinization of the developing erythron. Inside the mitochondrion are shown the pathways of glutamate to ALA with KDH in complex with ALAS2 and the previously described heme metabolon (Heme Metab.) as a red pentagon. (B) Cellular metabolism during early erythropoiesis when heme for cellular functions is synthesized utilizing ALAS1. Under these conditions, the amounts of heme synthesized are relatively low, and the required succinyl-CoA can be provided by the TCA cycle.

Text mining of the figure suggests these Homo sapiens genes: SLC25A38, SLC1A5, CP, ALAS2, SLC25A22, ALAS1
